Organism: Homo sapiens
Cofactors: Heme
EC: 1.14.99.10

Reactions catalysed:
11b-Hydroxyprogesterone + Oxygen + Reduced acceptor => Corticosterone + Water + Acceptor
21-Deoxycortisol + Oxygen + Reduced acceptor => Cortisol + Water + Acceptor
Progesterone + Oxygen + Reduced acceptor => Deoxycorticosterone + Water + Acceptor
Pregnenolone + Oxygen + Reduced acceptor => 21-Hydroxypregnenolone + Water + Acceptor
17-Hydroxyprogesterone + Oxygen + Reduced acceptor => Cortexolone + Water + Acceptor
17a-Hydroxypregnenolone + Oxygen + NADPH + Hydrogen Ion <=> 17α,21-Dihydroxypregnenolone + Water + NADP

Function:
Specifically catalyzes the 21-hydroxylation of steroids. Required for the adrenal synthesis of mineralocorticoids and glucocorticoids.

Enzyme or complex: Steroid 21-hydroxylase (CYP21A2, UniProt P08686)